Exopolysaccharide biosynthesis in Ralstonia solanacearum (Pseudomonas solanacearum)

Class: Glycan metabolism

Member: Probable low molecular weight protein-tyrosine-phosphatase EpsP, gene epsP, UniProt Q45408, EC 3.1.3.48
  O-phospho-L-tyrosyl-[protein] + H2O = L-tyrosyl-[protein] + phosphate [RHEA:10684]
